Reaction: H(+) [side 1] + ADP [side 1] + L-erythrulose [side 1] + phosphate [side 1] = ATP [side 1] + L-erythrulose [side 2] + H2O [side 1]
Mass and charge balanced. Transport between compartments.
Compounds:
- H(+) (MNXM1; mnx:PROTON), H, charge 1, SMILES [H+]
- ADP (MNXM40333; chebi:456216), C10H12N5O10P2, charge -3, SMILES NC1=NC=NC2=C1N=CN2[C@@H]1O[C@H](COP(=O)([O-])OP(=O)([O-])[O-])[C@@H](O)[C@H]1O
- L-erythrulose (MNXM59384; chebi:27913), C4H8O4, charge 0, SMILES O=C(CO)[C@@H](O)CO
- phosphate (MNXM9; chebi:43474), HO4P, charge -2, SMILES [H]OP(=O)([O-])[O-]
- ATP (MNXM3; chebi:30616), C10H12N5O13P3, charge -4, SMILES NC1=NC=NC2=C1N=CN2[C@@H]1O[C@H](COP(=O)([O-])OP(=O)([O-])OP(=O)([O-])[O-])[C@@H](O)[C@H]1O
- H2O (WATER; mnx:WATER), H2O, charge 0, SMILES [H]O[H]

The same reaction in each source database:
- ModelSEED: H2O [inside] + ATP [inside] + L-Erythrulose [outside] = ADP [inside] + Phosphate [inside] + H+ [inside] + L-Erythrulose [inside]

Names: monosaccharide-transporting ATPase; 3.6.3.17-RXN.ce.metaexp.ERYTHRULOSE_ERYTHRULOSE; ATP phosphohydrolase (monosaccharide-importing)
EC numbers: 3.6.3.17 (Transferred entry: 7.5.2.8)
Source identifiers: ModelSEED rxn18454
MetaNetX MNXR174774
